Ciromicin A biosynthetic gene cluster from Amycolatopsis  sp.  PS_44_ISF1 (MIBiG BGC0003143)

Organism: Amycolatopsis  sp.  PS_44_ISF1 (NCBI taxon 2974917)
Biosynthetic class: PKS, Type I
Locus: JANUXO010000001.1, positions 2857015-2943206. Evidence linking the locus to the compound: Correlation of genomic and metabolomic data [doi:10.1038/s42004-023-01034-w]; Homology-based prediction [doi:10.1038/s42004-023-01034-w]
Annotation: completeness unknown, quality high, entry pending.

Compounds
Ciromicin A: C28H38N2O7, 514.2679 Da; class Macrocyclic polyketide; SMILES C[C@H]1CN2C(=O)/C=C/C=C/C=C/[C@@](C)(O)C(O[C@@H]3OC[C@@H](O)[C@H](O)[C@H]3N)/C=C\C=C\C=C\C=C/[C@@H]2[C@@H]1O; structure evidence: NMR [doi:10.1038/s42004-023-01034-w]; database ids npatlas:NPA028581

Genes, in cluster order
NYF13_13175 (MDT8911851.1; 217 aa, - strand): response regulator transcription factor. predicted role: regulatory
NYF13_13180 (MDT8911852.1; 376 aa, - strand): sensor domain-containing protein. predicted role: regulatory
NYF13_13185 (MDT8911853.1; 420 aa, - strand): DUF1205 domain-containing protein. predicted role: biosynthetic, additional; domains MGT
NYF13_13190 (MDT8911854.1; 319 aa, + strand): proline iminopeptidase-family hydrolase. predicted role: biosynthetic, additional; domains PF00561, Abhydrolase_6
NYF13_13195 (MDT8911855.1; 319 aa, + strand): ACP S-malonyltransferase. predicted role: biosynthetic, additional; domain order PKS_AT
NYF13_13200 (MDT8911856.1; 81 aa, - strand): phosphopantetheine-binding protein. predicted role: biosynthetic, additional; domain order PP-binding
NYF13_13205 (MDT8911857.1; 507 aa, + strand): AMP-binding protein. predicted role: biosynthetic, additional; domain order AMP-binding
NYF13_13210 (MDT8911858.1; 487 aa, + strand): AMP-binding protein. predicted role: biosynthetic, additional; domain order AMP-binding
NYF13_13215 (MDT8911859.1; 404 aa, + strand): type III PLP-dependent enzyme. predicted role: biosynthetic, additional; domains Orn_DAP_Arg_deC, Orn_Arg_deC_N
NYF13_13220 (MDT8911860.1; 158 aa, + strand): cobalamin-dependent protein
NYF13_13225 (MDT8911861.1; 424 aa, + strand): methylaspartate mutase
NYF13_13230 (MDT8911862.1; 398 aa, + strand): cytochrome P450. predicted role: biosynthetic, additional; domains p450
NYF13_13235 (MDT8911863.1; 5370 aa, + strand): type I polyketide synthase. predicted role: biosynthetic; domain order PKS_PP - PKS_KS(Modular-KS) - PKS_AT - PKS_DH - PKS_KR - PKS_PP - PKS_KS(Modular-KS) - PKS_AT - PKS_DH - PKS_KR - PKS_PP - PKS_KS(Modular-KS) - PKS_AT - PKS_DH - PKS_KR - PKS_PP
NYF13_13240 (MDT8911864.1; 1797 aa, + strand): SDR family NAD(P)-dependent oxidoreductase. predicted role: biosynthetic; domain order PKS_KS(Modular-KS) - PKS_AT - PKS_DH - PKS_KR - PKS_PP - PKS_Docking_Cterm
NYF13_13245 (MDT8911865.1; 88 aa, - strand): hypothetical protein
NYF13_13250 (MDT8911866.1; 255 aa, - strand): alpha/beta fold hydrolase. predicted role: biosynthetic, additional; domain order Thioesterase
NYF13_13255 (MDT8911867.1; 888 aa, + strand): LuxR C-terminal-related transcriptional regulator. predicted role: regulatory
NYF13_13260 (MDT8911868.1; 50 aa, + strand): hypothetical protein
NYF13_13265 (MDT8911869.1; 319 aa, - strand): NAD-dependent epimerase/dehydratase family protein. predicted role: biosynthetic, additional; domain order NAD_binding_4
NYF13_13270 (MDT8911870.1; 430 aa, - strand): nucleotide sugar dehydrogenase. predicted role: biosynthetic, additional
NYF13_13275 (MDT8911871.1; 227 aa, - strand): PIG-L family deacetylase. predicted role: biosynthetic, additional; domains PIG-L
NYF13_13280 (MDT8911872.1; 3246 aa, + strand): SDR family NAD(P)-dependent oxidoreductase. predicted role: biosynthetic; domain order PKS_KS(Modular-KS) - PKS_AT - PKS_DH - PKS_KR - PKS_PP - PKS_KS(Modular-KS) - PKS_AT - PKS_DH - PKS_PP - Thioesterase
NYF13_13285 (MDT8911873.1; 241 aa, - strand): TetR/AcrR family transcriptional regulator. predicted role: regulatory
NYF13_13290 (MDT8911874.1; 139 aa, + strand): hypothetical protein
NYF13_13295 (MDT8911875.1; 78 aa, + strand): hypothetical protein
NYF13_13300 (MDT8911876.1; 252 aa, + strand): ABC transporter ATP-binding protein. predicted role: transport
NYF13_13305 (MDT8911877.1; 854 aa, + strand): ABC transporter permease
NYF13_13310 (MDT8911878.1; 303 aa, + strand): DUF1205 domain-containing protein. predicted role: biosynthetic, additional; domains MGT
NYF13_13315 (MDT8911879.1; 1743 aa, + strand): type I polyketide synthase. predicted role: biosynthetic; domain order PKS_Docking_Nterm - PKS_KS(Modular-KS) - PKS_AT - PKS_DH - PKS_KR - ACP - PKS_Docking_Cterm
NYF13_13320 (MDT8911880.1; 1591 aa, + strand): SDR family NAD(P)-dependent oxidoreductase. predicted role: biosynthetic; domain order PKS_Docking_Nterm - PKS_KS(Modular-KS) - PKS_AT - PKS_KR - PKS_PP - PKS_Docking_Cterm
NYF13_13325 (MDT8911881.1; 3472 aa, + strand): type I polyketide synthase. predicted role: biosynthetic; domain order PKS_Docking_Nterm - PKS_KS(Modular-KS) - PKS_AT - PKS_DH - PKS_KR - ACP - PKS_KS(Modular-KS) - PKS_AT - PKS_DH - PKS_KR - PKS_PP - PKS_Docking_Cterm
NYF13_13330 (MDT8911882.1; 308 aa, + strand): ATP-binding cassette domain-containing protein. predicted role: transport
NYF13_13335 (MDT8911883.1; 275 aa, + strand): ABC transporter permease. predicted role: transport
NYF13_13340 (MDT8911884.1; 200 aa, + strand): hypothetical protein
NYF13_13345 (MDT8911885.1; 253 aa, - strand): AfsR/SARP family transcriptional regulator. predicted role: regulatory
NYF13_13350 (MDT8911886.1; 209 aa, + strand): TetR/AcrR family transcriptional regulator. predicted role: regulatory
NYF13_13355 (MDT8911887.1; 192 aa, - strand): TetR/AcrR family transcriptional regulator. predicted role: regulatory
NYF13_13360 (MDT8911888.1; 295 aa, + strand): hypothetical protein. predicted role: biosynthetic; domains AfsA
NYF13_13365 (MDT8911889.1; 341 aa, + strand): NAD-dependent epimerase/dehydratase family protein. predicted role: biosynthetic, additional; domain order NAD_binding_4

References: doi:10.1038/s42004-023-01034-w